Relations of Homo sapiens RPS28P6 in Comparative Toxicogenomics Database, through Pathway Commons

RPS28P6 is affected by chloropicrin [PMID 26352163].